MPP1: innate immunity interactions
Curated in InnateDB. Organism: Homo sapiens.

Complex of 12 interactors (physical association). anti tag coimmunoprecipitation, epithelial cell, embryonic kidney cell line, PMID 21903422
ERBB2IP physically interacts with MPP1 (physical interaction). peptide array, PMID 15123239; unspecified method, PMID 15123239